# Prmt7, protein arginine methyltransferase 7 (Rattus norvegicus)

Lipid-related gene in the LIPID MAPS Proteome Database (LMP013437). Gene ID 361402. UniProt Q5U4E8.

Synonyms: RGD1304869;
Alternate names: protein arginine N-methyltransferase 7; histone-arginine N-methyltransferase PRMT7; [Myelin basic protein]-arginine N-methyltransferase PRMT7;
Map Location: 19q12
EC Number: 2.1.1.-
Catalytic Activity: S-adenosyl-L-methionine + arginine-[histone] = S-adenosyl-L-homocysteine + N(omega)-methyl-arginine-[histone].
Catalytic Activity: S-adenosyl-L-methionine + [myelin basic protein]-arginine = S-adenosyl-L-homocysteine + [myelin basic protein]-N(omega)-methyl-arginine.
Function: Arginine methyltransferase that can both catalyze the formation of omega-N monomethylarginine (MMA) and symmetrical dimethylarginine (sDMA), with a preference for the formation of MMA. Specifically mediates the symmetrical dimethylation of arginine residues in the small nuclear ribonucleoproteins Sm D1 (SNRPD1) and Sm D3 (SNRPD3); such methylation being required for the assembly and biogenesis of snRNP core particles. Specifically mediates the symmetric dimethylation of histone H4 'Arg-3' to form H4R3me2s. Plays a role in gene imprinting by being recruited by CTCFL at the H19 imprinted control region (ICR) and methylating histone H4 to form H4R3me2s, possibly leading to recruit DNA methyltransferases at these sites. May also play a role in embryonic stem cell (ESC) pluripotency. Also able to mediate the arginine methylation of histone H2A and myelin basic protein (MBP) in vitro; the relevance of such results is however unclear in vivo (By similarity)
Similarity: Belongs to the class I-like SAM-binding methyltransferase superfamily. Protein arginine N- methyltransferase family. PRMT7 subfamily. {ECO:0000255 PROSITE- ProRule:PRU01015}.
Similarity: Contains 2 SAM-dependent MTase PRMT-type domains
Subcellular Location: Cytoplasm, cytosol . Nucleus .
Subunit: Homodimer and heterodimer. Interacts with CTCFL, PRMT5 and SNRPD3 (By similarity)
Reactome pathways: Chromatin modifying enzymes; Chromatin organization; RMTs methylate histone arginines
GO function: histone-arginine N-methyltransferase activity (IBA); histone methyltransferase activity (H4-R3 specific) (ISS); [myelin basic protein]-arginine N-methyltransferase activity (IEA); protein-arginine omega-N asymmetric methyltransferase activity (IBA); protein-arginine omega-N monomethyltransferase activity (IBA); protein-arginine omega-N symmetric methyltransferase activity (ISS); ribonucleoprotein complex binding (IEA)
GO process: cell differentiation (IEA); DNA methylation involved in gamete generation (ISS); histone arginine methylation (ISS); peptidyl-arginine methylation (ISS); peptidyl-arginine methylation, to asymmetrical-dimethyl arginine (IBA); peptidyl-arginine methylation, to symmetrical-dimethyl arginine (IBA); regulation of gene expression by genetic imprinting (ISS); regulation of transcription, DNA-templated (IBA); spliceosomal snRNP assembly (ISS); transcription, DNA-templated (IEA)
GO component: cytosol (ISS); nucleolus (IEA); nucleus (ISS); plasma membrane (IEA)